Kinetic measurements of one enzymatic reaction
Arabidopsis thaliana: With NAD(+) or NADP(+) as acceptor (EC 1.1.1).
  - forward direction; rate law Michaelis-Menten; recombinant; pH 7; kcat 11.5 s^-1, concentration(NADPH) 0.0001 M, Km(Methylglyoxal) 0.00024 M, kcat/Km(Methylglyoxal) 4.8e+04 M^-1 s^-1
Arabidopsis thaliana: With NAD(+) or NADP(+) as acceptor (EC 1.1.1), AKR4C8 (O80944). Source: Characterization of two novel aldo-keto reductases from Arabidopsis: expression patterns, broad substrate specificity, and an open active-site structure suggest a role in toxicant metabolism following stress (PMID 19616008).
  - forward direction; rate law Michaelis-Menten; recombinant; pH 7, 25 °C; kcat 3.2 ± 0.3833 s^-1, concentration(NADPH) 0.00015 M, kcat/Km(Methylglyoxal) 966.7 M^-1 s^-1, Km(Methylglyoxal) 0.0033 ± 0.0007 M
Arabidopsis thaliana: With NAD(+) or NADP(+) as acceptor (EC 1.1.1), AKR4C9 (Q0PGJ6). Source: Characterization of two novel aldo-keto reductases from Arabidopsis: expression patterns, broad substrate specificity, and an open active-site structure suggest a role in toxicant metabolism following stress (PMID 19616008).
  - forward direction; rate law Michaelis-Menten; recombinant; pH 7, 25 °C; Km(Methylglyoxal) 4.6e-07 ± 5e-08 M, kcat 15.05 ± 0.8 s^-1, kcat/Km(Methylglyoxal) 3.272e+04 M^-1 s^-1, concentration(NADPH) 0.00015 M
Arabidopsis thaliana: With NAD(+) or NADP(+) as acceptor (EC 1.1.1), ChlADR1 (Q9FZ42). Source: NADPH-dependent reductases involved in the detoxification of reactive carbonyls in plants (PMID 21169366).
  - forward direction; rate law Michaelis-Menten; recombinant; pH 7; kcat 2.4 s^-1, concentration(NADPH) 0.0001 M, kcat/Km(Methylglyoxal) 510 M^-1 s^-1, Km(Methylglyoxal) 0.0047 M
Arabidopsis thaliana: With NAD(+) or NADP(+) as acceptor (EC 1.1.1), ChlADR2 (Q9SQR2). Source: NADPH-dependent reductases involved in the detoxification of reactive carbonyls in plants (PMID 21169366).
  - forward direction; rate law Michaelis-Menten; recombinant; pH 7; kcat 28.8 s^-1, kcat/Km(Methylglyoxal) 5760 M^-1 s^-1, concentration(NADPH) 0.0001 M, Km(Methylglyoxal) 0.005 M
Arabidopsis thaliana: With NAD(+) or NADP(+) as acceptor (EC 1.1.1), SDR2b (Q9ZUH5). Source: NADPH-dependent reductases involved in the detoxification of reactive carbonyls in plants (PMID 21169366).
  - forward direction; rate law Michaelis-Menten; recombinant; pH 7; Km(Methylglyoxal) 0.069 M, concentration(NADPH) 0.0001 M, kcat 24 s^-1, kcat/Km(Methylglyoxal) 350 M^-1 s^-1
Bacillus subtilis: With NAD(+) or NADP(+) as acceptor (EC 1.1.1), yhdN (P80874). Source: Structural and catalytic diversity in the two family 11 aldo-keto reductases (PMID 15019785).
  - forward direction; rate law Michaelis-Menten; pH 7, 25 °C; concentration(Methylglyoxal) 0.255 M, kcat 5.33 s^-1, Km(Methylglyoxal) 0.00074 M, concentration(NADPH) 0.00025 M
Canis familiaris: trans-1,2-dihydrobenzene-1,2-diol dehydrogenase (EC 1.3.1.20), DHDH (Q9TV68). Source: Purification and characterization of dimeric dihydrodiol dehydrogenase from dog liver (PMID 7852295).
  - forward direction; tissue liver; rate law Michaelis-Menten; pH 7.5, 25 °C; concentration(NADPH) 0.0001 M, Vmax/Km(Methylglyoxal) 0.3667 l g^-1 s^-1, Km(Methylglyoxal) 0.00021 M, Vmax 7.633e-05 mol s^-1 g^-1
Cryptococcus flavus: aldehyde reductase (EC 1.1.1.21).
  - forward direction; rate law Michaelis-Menten; recombinant; pH 7, 25 °C; concentration(NADPH) 0.00022 M, kcat/Km(Methylglyoxal) 1.8e+04 M^-1 s^-1, Km(Methylglyoxal) 0.00096 M, kcat 16.9 s^-1
Escherichia coli: With NAD(+) or NADP(+) as acceptor (EC 1.1.1), dkgB (P30863). Source: Conversion of methylglyoxal to acetol by Escherichia coli aldo-keto reductases (PMID 16077126).
  - forward direction; rate law Michaelis-Menten; recombinant; pH 7, 25 °C; kcat/Km(Methylglyoxal) 1.188e+04 M^-1 s^-1, concentration(NADPH) 0.0001 M, kcat 29.15 ± 0.5167 s^-1, concentration(Methylglyoxal) 0.0001 to 0.01 M, Km(Methylglyoxal) 0.00246 ± 0.00012 M
Escherichia coli: With NAD(+) or NADP(+) as acceptor (EC 1.1.1), yeaE (P76234). Source: Conversion of methylglyoxal to acetol by Escherichia coli aldo-keto reductases (PMID 16077126).
  - forward direction; rate law Michaelis-Menten; recombinant; pH 7, 25 °C; concentration(NADPH) 0.0001 M, concentration(Methylglyoxal) 0.0001 to 0.01 M, kcat 2.85 ± 0.05 s^-1, Km(Methylglyoxal) 0.00209 ± 6e-05 M, kcat/Km(Methylglyoxal) 1367 M^-1 s^-1
Escherichia coli: With NAD(+) or NADP(+) as acceptor (EC 1.1.1), ydjG (P77256). Source: Identification of a novel NADH-specific aldo-keto reductase using sequence and structural homologies (PMID 16813561).
  - forward direction
Escherichia coli: With NAD(+) or NADP(+) as acceptor (EC 1.1.1), gpr (Q46851). Source: Conversion of methylglyoxal to acetol by Escherichia coli aldo-keto reductases (PMID 16077126).
  - forward direction; rate law Michaelis-Menten; recombinant; pH 7, 25 °C; Km(Methylglyoxal) 0.00691 ± 6e-05 M, concentration(NADPH) 0.0001 M, concentration(Methylglyoxal) 0.0001 to 0.01 M, kcat/Km(Methylglyoxal) 1600 M^-1 s^-1, kcat 11.02 ± 0.05 s^-1
Escherichia coli: With NAD(+) or NADP(+) as acceptor (EC 1.1.1), dkgA (Q46857). Source: Conversion of methylglyoxal to acetol by Escherichia coli aldo-keto reductases (PMID 16077126).
  - forward direction; rate law Michaelis-Menten; recombinant; pH 7, 25 °C; kcat/Km(Methylglyoxal) 1.348e+04 M^-1 s^-1, Km(Methylglyoxal) 0.00205 ± 0.0001 M, concentration(NADPH) 0.0001 M, kcat 27.62 ± 0.4833 s^-1, concentration(Methylglyoxal) 0.0001 to 0.01 M
Gallus gallus: alcohol dehydrogenase (NADP+) (EC 1.1.1.2). Source: Isolation and characterization of multiforms of aldehyde reductase in chicken kidney (PMID 6343086).
  - forward direction; tissue kidney; rate law Michaelis-Menten; pH 6, 25 °C; Vmax 0.000355 mol s^-1 g^-1, concentration(NADPH) 8e-05 M, Km(Methylglyoxal) 0.0028 M
  - forward direction; tissue kidney; rate law Michaelis-Menten; pH 6, 25 °C; Vmax 9.567e-05 mol s^-1 g^-1, concentration(NADPH) 8e-05 M, Km(Methylglyoxal) 0.0019 M
  - forward direction; tissue kidney; rate law Michaelis-Menten; pH 6, 25 °C; Km(Methylglyoxal) 0.0032 M, concentration(NADPH) 8e-05 M, Vmax 0.0003283 mol s^-1 g^-1
Gallus gallus: aldehyde reductase (EC 1.1.1.21). Source: Isolation and characterization of multiforms of aldehyde reductase in chicken kidney (PMID 6343086).
  - forward direction; tissue kidney; rate law Michaelis-Menten; pH 6, 25 °C; Km(Methylglyoxal) 0.046 M, Vmax 3.333e-05 mol s^-1 g^-1, concentration(NADPH) 8e-05 M
  - forward direction; tissue kidney; rate law Michaelis-Menten; pH 6, 25 °C; concentration(NADPH) 8e-05 M, Vmax 2.167e-05 mol s^-1 g^-1, Km(Methylglyoxal) 0.05 M
Homo sapiens: alcohol dehydrogenase (NADP+) (EC 1.1.1.2), AKR1A1 (P14550). Source: Reduction of trioses by NADPH-dependent aldo-keto reductases. Aldose reductase, methylglyoxal, and diabetic complications (PMID 1537826).
  - forward direction; tissue placenta; rate law Michaelis-Menten; pH 7, 25 °C; kcat 3.567 s^-1, kcat/Km(Methylglyoxal) 3000 M^-1 s^-1, concentration(NADPH) 0.0001 M, Km(Methylglyoxal) 0.0012 M
Homo sapiens: aldehyde reductase (EC 1.1.1.21), AKR1B1 (P15121). Source: Reduction of trioses by NADPH-dependent aldo-keto reductases. Aldose reductase, methylglyoxal, and diabetic complications (PMID 1537826).
  - forward direction; tissue placenta; rate law Michaelis-Menten; pH 7, 25 °C; Km(Methylglyoxal) 8e-06 M, concentration(Methylglyoxal) 0 to 0.0002 M, concentration(NADPH) 0.0001 M, kcat/Km(Methylglyoxal) 3e+05 M^-1 s^-1, kcat 2.367 s^-1
  - forward direction; tissue placenta; rate law Michaelis-Menten; pH 7, 25 °C; kcat/Km(Methylglyoxal) 1100 M^-1 s^-1, concentration(NADPH) 0.0001 M, kcat 2.65 s^-1, Km(Methylglyoxal) 0.0024 M
Macaca fuscata fuscata: trans-1,2-dihydrobenzene-1,2-diol dehydrogenase (EC 1.3.1.20), DHDH (Q7JK39). Source: Cloning and sequencing of the cDNA species for mammalian dimeric dihydrodiol dehydrogenases (PMID 10477285).
  - forward direction; tissue kidney; rate law Ordered Bi Bi; recombinant; pH 7.5, 25 °C; Km(Methylglyoxal) 0.0013 M, Vmax 0.0001667 mol s^-1 g^-1, concentration(NADPH) 7.5e-05 M
Mus musculus: Succinic semialdehyde reductase (EC 1.1.1.n11), Akr7a2 (Q8CG76). Source: Characterisation of a novel mouse liver aldo-keto reductase AKR7A5 (PMID 12123834).
  - forward direction; tissue liver; rate law Michaelis-Menten; recombinant; pH 6.6, 25 °C; concentration(unknown compound) 0.01 mg/ml, concentration(Methylglyoxal) 0.00199 to 0.02388 M, kcat/Km(Methylglyoxal) 196.7 M^-1 s^-1, concentration(NADPH) 0.0002 M, kcat 0.7833 ± 0.05 s^-1, Km(Methylglyoxal) 0.00398 ± 0.00094 M
Pyrococcus furiosus: alcohol dehydrogenase (EC 1.1.1.1), adhA (O73949). Source: Genetic and biochemical characterization of a short-chain alcohol dehydrogenase from the hyperthermophilic archaeon Pyrococcus furiosus (PMID 11358525).
  - forward direction; recombinant; pH 7, 70 °C; concentration(NADPH) 0.00028 M, kcat/Km(Methylglyoxal) 4200 M^-1 s^-1, Km(Methylglyoxal) 0.0033 ± 0.0002 M, concentration(Methylglyoxal) 0.065 to 0.34 M, Km(NADPH) 8e-05 ± 1e-05 M, Vmax 0.0005383 ± 3.667e-05 katal g^-1
Rattus norvegicus: sepiapterin reductase (EC 1.1.1.153), Spr (P18297). Source: Carbonyl reductase activity of sepiapterin reductase from rat erythrocytes (PMID 3904835).
  - forward direction; tissue erythrocyte; rate law Michaelis-Menten; pH 6.4, 25 °C; Km(Methylglyoxal) 0.0044 ± 0.00017 M, concentration(NADPH) 0.0001 M, Vmax/Km(Methylglyoxal) 0.02 l g^-1 s^-1, Vmax 8.5e-05 ± 1.667e-06 mol s^-1 g^-1

Reaction: H+ + NADPH + Methylglyoxal <-> NADP+ + Hydroxyacetone (SABIO-RK)